sulfolactaldehyde 3-reductase
EC 1.1.1.373
Class: Oxidoreductases > Acting on the CH-OH group of donors > With NAD+ or NADP+ as acceptor
Systematic name: (2S)-2,3-dihydroxypropane-1-sulfonate:NAD+ 3-oxidoreductase
Also called: yihU (gene name)

## Reaction
(2S)-2,3-dihydroxypropane-1-sulfonate + NAD+ = (2S)-3-sulfolactaldehyde + NADH + H+

## Reactions in KEGG
(2S)-2,3-Dihydroxypropane-1-sulfonate + NAD+ <=> (2S)-3-Sulfolactaldehyde + NADH + H+ (R10719)

## Substrates
(2S)-2,3-dihydroxypropane-1-sulfonate; NAD+

## Products
(2S)-3-sulfolactaldehyde; NADH; H+

## Comment
The enzyme, characterized from the bacterium Escherichia coli, is involved in the degradation pathway of sulfoquinovose, the polar headgroup of sulfolipids found in the photosynthetic membranes of all higher plants, mosses, ferns, algae, and most photosynthetic bacteria, as well as the surface layer of some archaea.

## Orthologs
4-hydroxybutyrate dehydrogenase / sulfolactaldehyde 3-reductase (yihU, K08318): E. coli yihU

## History
EC 1.1.1.373 created 2014

## References
Denger K et al. Sulphoglycolysis in Escherichia coli K-12 closes a gap in the biogeochemical sulphur cycle. Nature 507:114-7 (2014) PMID:24463506
Sharma M et al. Dynamic structural changes accompany the production of dihydroxypropanesulfonate by sulfolactaldehyde reductase. ACS Catalysis 10:2826-2836 (2020)
